# HDLBP (high density lipoprotein binding protein)

Organism: Homo sapiens
Source: CollecTRI2
Regulator class: other regulator or complex
Content: signed links from curated resources and from text mining of abstracts (ExTRI2); counts in brackets are statements of an increase or a decrease

Repressed targets (1):
- CSF1R (colony stimulating factor 1 receptor): SIGNOR (0 up, 3 down); PMID 33941620
